Reaction: Acetyl-CoA + dTDP-4-amino-4,6-dideoxy-D-glucose <-> Coenzyme A + dTDP-4-acetamido-4,6-dideoxy-D-glucose (SABIO-RK)

Escherichia coli: dTDP-4-amino-4,6-dideoxy-D-glucose acyltransferase (EC 2.3.1.209), vioB (Q9XCW3). Source: Biochemical characterization of dTDP-D-Qui4N and dTDP-D-Qui4NAc biosynthetic pathways in Shigella dysenteriae type 7 and Escherichia coli O7 (PMID 17905981).
  - dTDP-4-amino-4,6-dideoxy-D-glucose + Acetyl-CoA => dTDP-4-acetamido-4,6-dideoxy-D-glucose + Coenzyme A; rate law Michaelis-Menten; recombinant; pH 7.4, 37 °C; concentration(dTDP-4-amino-4,6-dideoxy-D-glucose) 0.0019 M, concentration(unknown compound) 3.86e-09 M, Km(Acetyl-CoA) 0.000554 ± 7.3e-05 M, Vmax 9.53e-07 ± 5.9e-08 M s^-1, concentration(Acetyl-CoA) 0.000187 to 0.00187 M, kcat 21.6 ± 1.3 s^-1
  - Acetyl-CoA + dTDP-4-amino-4,6-dideoxy-D-glucose => Coenzyme A + dTDP-4-acetamido-4,6-dideoxy-D-glucose; rate law Michaelis-Menten; recombinant; pH 7.4, 37 °C; Vmax 6.01e-07 ± 1.59e-07 M s^-1, concentration(dTDP-4-amino-4,6-dideoxy-D-glucose) 8e-05 to 0.00048 M, Km(dTDP-4-amino-4,6-dideoxy-D-glucose) 0.000142 ± 1.5e-05 M, concentration(unknown compound) 3.86e-09 M, concentration(Acetyl-CoA) 0.003 M, kcat 155.3 ± 41.4 s^-1